ERK1/ERK2 pathway

Organism: Homo sapiens
Source: Reactome R-HSA-5684996

The extracellular signal regulated kinases (ERKs) 1 and 2, also known as MAPK3 and MAPK1, are phosphorylated by the MAP2Ks 1 and 2 in response to a wide range of extracellular stimuli to promote differentiation, proliferation, cell motility, cell survivial, metabolism and transcription, among others (reviewed in Roskoski, 2012b; McKay and Morrison, 2007; Raman et al, 2007). In the classical pathway, MAPK1/3 activation is triggered by the GEF-mediated activation of RAS at the plasma membrane, leading to the activation of the RAF MAP3Ks (reviewed in McKay and Morrison, 2007; Matallanas et al, 2011; Wellbrock et al, 2004). However, many physiological and pathological stimuli have been found to activate MAPK1/3 independently of RAF and RAS, acting instead through MAP3Ks such as MOS, TPL2 and AMPK (Dawson et al, 2008; Wang et al, 2009; Kuriakose et al, 2014; Awane et al, 1999). Activated MAPK1/3 phosphorylate numerous targets in both the nucleus and cytoplasm (reviewed in Yoon and Seger, 2006; Roskoski 2012b).
Evidence (PubMed): 21779496, 18199641, 15520807, 19520853, 22569528, 16393692, 17496910, 17496909, 25378393, 10228009

Parent pathway: MAPK family signaling cascades
Sub-pathways:
- RAF-independent MAPK1/3 activation
- RAF/MAP kinase cascade

Members (sub-pathways included) (269): ABHD17A, ABHD17B, ABHD17C, ACTN2, ADRM1, ANGPT1, APBB1IP, ARAF, AREG, ARL2, ARRB1, ARRB2, ARTN, BCL2L1, BRAF, BRAP, BTC, CALM1, CAMK2A, CAMK2B, CAMK2D, CAMK2G, CDK1, CNKSR1, CNKSR2, CSF2, CSF2RA, CSF2RB, CSK, CUL3, DAB2IP, DLG1, DLG2, DLG3, DLG4, DUSP1, DUSP10, DUSP16, DUSP2, DUSP4, DUSP5, DUSP6, DUSP7, DUSP8, DUSP9, EGF, EGFR, EPGN, ERBB2, ERBB3, ERBB4, EREG, FGA, FGB, FGF1, FGF10, FGF16, FGF17, FGF18, FGF19, FGF2, FGF20, FGF22, FGF23, FGF3, FGF4, FGF5, FGF6, FGF7, FGF8, FGF9, FGFR1, FGFR2, FGFR3, FGFR4, FGG, FLT3, FLT3LG, FN1, FNTA, FNTB, FRS2, FRS3, FYN, GDNF, GFRA1, GFRA2, GFRA3, GFRA4, GOLGA7, GRB2, GRIN1, GRIN2B, GRIN2D, HBEGF, HGF, HRAS, ICMT, IL17RD, IL2, IL2RA, IL2RB, IL2RG, IL3, IL3RA, IL5, IL5RA, IL6, IL6R, IL6ST, IQGAP1, IRS1, IRS2, ITGA2B, ITGB3, JAK1, JAK2, JAK3, KBTBD7, KIT, KITLG, KL, KLB, KRAS, KSR1, KSR2, LAMTOR2, LAMTOR3, LAT, LRRC7, LYPLA1, MAP2K1, MAP2K2, MAP3K11, MAPK1, MAPK12, MAPK3, MARK3, MET, MRAS, NCAM1, NEFL, NF1, NRAS, NRG1, NRG2, NRG3, NRG4, NRTN, PAQR3, PDE6D, PDGFA, PDGFB, PDGFRA, PDGFRB, PEA15, PEBP1, PHB1, PIK3CA, PIK3CB, PIK3R1, PIK3R2, PPP1CB, PPP1CC, PPP2CA, PPP2CB, PPP2R1A, PPP2R1B, PPP2R5A, PPP2R5B, PPP2R5C, PPP2R5D, PPP2R5E, PPP5C, PRKCQ, PRKG2, PSMA1, PSMA2, PSMA3, PSMA4, PSMA5, PSMA6, PSMA7, PSMB1, PSMB2, PSMB3, PSMB4, PSMB5, PSMB6, PSMB7, PSMC1, PSMC2, PSMC3, PSMC4, PSMC5, PSMC6, PSMD1, PSMD11, PSMD12, PSMD13, PSMD14, PSMD2, PSMD3, PSMD6, PSMD7, PSMD8, PSPN, PTK2, PTPN11, PTPN3, PTPN7, PTPRA, RAF1, RALGDS, RANBP9, RAP1A, RAP1B, RAPGEF2, RASA1, RASA2, RASA3, RASA4, RASAL1, RASAL2, RASAL3, RASGEF1A, RASGRF1, RASGRF2, RASGRP1, RASGRP3, RASGRP4, RBX1, RCE1, RET, RGL1, RGL2, RGL3, RPS27A, SEM1, SHC1, SHC2, SHC3, SHOC2, SOS1, SPRED1, SPRED2, SPRED3, SPTA1, SPTAN1, SPTB, SPTBN1, SPTBN2, SPTBN4, SPTBN5, SRC, SYNGAP1, TEK, TGFA, TLN1, TYK2, UBA52, UBB, UBC, USP17L2, VCL, VWF, WDR83, YWHAB, ZDHHC9